# USP46 deubiquitinase complex
Organism: Drosophila melanogaster
Complex Portal accession: CPX-9262
Also called: USP46 deubiquitylase complex

Deubiquitinase complex responsible for the removal of ubiquitin chains from proteins. The complex appears to play a role in increasing the low-density lipoprotein receptor-related protein arr/LRP6 (Q95V09) stability and therefore protein levels at the cell surface, enhancing the sensitivity of cells to Wingless (P09615) stimulation.

Properties: WDR20/Dmel/CG6420 and UAF1/CG9062 potentiate the activity of USP46 by allosterically increasing its catalytic efficiency without increasing its substrate-binding affinity

Gene Ontology: peptidase complex (GO:1905368); deubiquitinase activity (GO:0101005); positive regulation of canonical Wnt signaling pathway (GO:0090263); ubiquitin binding (GO:0043130)

Components:
- CG9062 (WD repeat-containing protein 48 homolog, UniProt Q1LZ08)
- CG6420 (WD repeat-containing protein 20 homolog, UniProt Q9VBC4)
- Usp12-46 (Ubiquitin carboxyl-terminal hydrolase 12/46 homolog, UniProt Q9VCT9)

EC: 3.4.19.12
Evidence: biological system reconstruction evidence based on inference from background scientific knowledge used in manual assertion (ECO:0005547)
References: PMID 37798281